DTTP biosynthesis in Varicella-zoster virus (strain Oka vaccine) (HHV-3) (Human herpesvirus 3)

Class: Pyrimidine metabolism

Member: Thymidylate synthase, gene ORF13, UniProt Q4JQW2, EC 2.1.1.45
  dUMP + (6R)-5,10-methylene-5,6,7,8-tetrahydrofolate = 7,8-dihydrofolate + dTMP [RHEA:12104]
